MNXR204220: reaction in the MetaNetX namespace

Reaction: S-adenosyl-L-homocysteine + menaquinone-8 = S-adenosyl-L-methionine + a 2-demethylmenaquinone
Not balanced or not checked.
Compounds:
- S-adenosyl-L-homocysteine (MNXM1102167; chebi:57856), C14H20N6O5S, charge 0, SMILES NC1=NC=NC2=C1N=CN2[C@@H]1O[C@H](CSCC[C@H]([NH3+])C(=O)[O-])[C@@H](O)[C@H]1O
- menaquinone-8 (MNXM1370054; chebi:44027), C51H72O2, charge 0, SMILES CC(C)=CCC/C(C)=C/CC/C(C)=C/CC/C(C)=C/CC/C(C)=C/CC/C(C)=C/CC/C(C)=C/CC/C(C)=C/CC1=C(C)C(=O)C2=C(C=CC=C2)C1=O
- S-adenosyl-L-methionine (MNXM1363767; chebi:59789), C15H23N6O5S, charge 1, SMILES C[S+](CC[C@H]([NH3+])C(=O)[O-])C[C@H]1O[C@@H](N2C=NC3=C2N=CN=C3N)[C@H](O)[C@@H]1O
- a 2-demethylmenaquinone (MNXM739528; chebi:28192), C15H14O2, charge 0, SMILES CC(C)=CCC1=CC(=O)C2=CC=CC=C2C1=O

The same reaction in each source database:
- VMH AMMQT8r: 2-Demethylmenaquinone 8 + S-Adenosyl-L-methionine => h + S-Adenosyl-L-homocysteine + Menaquinone 8
